Pathway figure: Metabolic phenomenon occurring in metastasis sites
Paper: Influence of the Tumor Microenvironment on Cancer Cells Metabolic Reprogramming. Victoire Gouirand, et al. Front Oncol. 2018;8:117. PMC5917075, Figure 2
Text mining of the figure suggests these Homo sapiens genes: CKB, WDTC1

Caption: Metabolic phenomenon occurring in metastasis sites. Example of metabolic pathways activated in breast, colon, and pancreatic metastatic cells during colonization of lung, liver, and liver/lung, respectively. Abbreviations: oxPPP, oxidative branch of the pentose phosphate pathway; CKB, brain-type creatine kinase.
